Vibrio cholerae pathogenicity signature, toxin coregulated pilus
KEGG module M00852
Class: Signature modules > Gene set > Pathogenicity

## Required orthologs, block by block
(1) toxin coregulated pilus biosynthesis protein I (tcpI, K10961)
(2) toxin coregulated pilus biosynthesis protein P (tcpP, K10920)
(3) toxin coregulated pilus biosynthesis protein H (tcpH, K10919)
(4) toxin coregulated pilin (tcpA, K10930)
(5) toxin coregulated pilus biosynthesis protein B (tcpB, K10931)
(6) toxin coregulated pilus biosynthesis protein Q (tcpQ, K10962)
(7) toxin coregulated pilus biosynthesis outer membrane protein C (tcpC, K10932)
(8) toxin coregulated pilus biosynthesis protein R (tcpR, K10963)
(9) toxin coregulated pilus biosynthesis protein D (tcpD, K10933)
(10) toxin coregulated pilus biosynthesis protein S (tcpS, K10964)
(11) toxin coregulated pilus biosynthesis protein T (tcpT, K10965)
(12) toxin coregulated pilus biosynthesis protein E (tcpE, K10934)
(13) toxin coregulated pilus biosynthesis protein F (tcpF, K10935)
(14) toxin coregulated pilus biosynthesis protein J (tcpJ, K10966)

## Logical definition
K10961 K10920 K10919 K10930 K10931 K10962 K10932 K10963 K10933 K10964 K10965 K10934 K10935 K10966

## Pathways
- Vibrio cholerae infection (map05110)
- Biofilm formation - Vibrio cholerae (map05111)
